Complex: Dynein-1 complex, variant 7
Organism: Homo sapiens
Complex Portal accession: CPX-26373
Assembly: Heterododecamer

Multi-protein molecular motor. Dynein-1 is one of three major classes of dynein, which share a conserved motor domain that couples ATP hydrolysis with conformational changes to power intracellular retrograde movement of cargoes including vesicles and organelles along microtubules within the cytoplasm. Mutations in DYNC1H1 have been implicated in neurological disorders including an axonal form of Charcot-Marie-Tooth disease.

Properties: Roughly around 1.4MDa, Dynein-1 is composed of 12 copies of six different proteins in humans. Dynein-1 is typically composed of three types of light chains (LC) commonly shared between dyneins, and three chains specific to dynein-1, which includes the force-generating motor-domain-containing heavy chains DYNC1H1 with a ring of six ATPases associated with diverse cellular activities (AAA+) modules. The other components arise from a pool of two LC-intermediates, DYNC1LI1/2, four LCs DYNLRB1/2, DYNLL1/2, DYNLT1/3, and two different intermediate chains (ICs), DYNC1I1 and DYNC1I2. The Light ICs serve as a major binding interface for cargo-adaptor proteins, the ICs interact with dynactin (CPX-26352) while the LCs are reported to bind to distinct cargo protein subsets to create diversity in cargo-dynein interactions.

Gene Ontology: cytoskeletal motor activity (GO:0003774); cytoplasmic dynein complex (GO:0005868); minus-end-directed microtubule motor activity (GO:0008569); positive regulation of intracellular transport (GO:0032388); male germ cell nucleus (GO:0001673)

Components:
1. DYNC1LI2 (Cytoplasmic dynein 1 light intermediate chain 2, UniProt O43237), 2 copies
2. DYNLL1 (Dynein light chain 1, cytoplasmic, UniProt P63167), 2 copies
3. DYNLT1 (Dynein light chain Tctex-type 1, UniProt P63172), 2 copies
4. DYNC1I2 (Cytoplasmic dynein 1 intermediate chain 2, UniProt Q13409), 2 copies
5. DYNC1H1 (Cytoplasmic dynein 1 heavy chain 1, UniProt Q14204), 2 copies
6. DYNLRB2 (Dynein light chain roadblock-type 2, UniProt Q8TF09), 2 copies

Disease: CHARCOT-MARIE-TOOTH DISEASE, AXONAL, TYPE 2O [MIM:614228; MONDO:0018993]: An axonal form of Charcot-Marie-Tooth disease, a disorder of the peripheral nervous system, characterized by progressive weakness and atrophy, initially of the peroneal muscles and later of the distal muscles of the arms. Charcot-Marie-Tooth disease is classified in two main groups on the basis of electrophysiologic properties and histopathology: primary peripheral demyelinating neuropathies (designated CMT1 when they are dominantly inherited) and primary peripheral axonal neuropathies (CMT2). Neuropathies of the CMT2 group are characterized by signs of axonal degeneration in the absence of obvious myelin alterations, normal or slightly reduced nerve conduction velocities, and progressive distal muscle weakness and atrophy.
PDB structures: 5OWO
Evidence: biological system reconstruction evidence based on paralogy evidence used in manual assertion (ECO:0005546)
References: PMID 24986880, PMID 29662141, PMID 36973253, PMID 33957056, PMID 30016153, PMID 35006274